5 reactions in ModelSEED biochemistry, ordered through shared intermediates.

1. rxn02312 | S-Adenosyl-L-methionine:8-amino-7-oxononanoate aminotransferase | S-Adenosyl-L-methionine + 8-Amino-7-oxononanoate <=> 7-8-Diaminononanoate + S-Adenosyl-4-methylthio-2-oxobutanoate | EC 2.6.1.62; dG'0 -0.1 +/- 0.0 kcal/mol (eQuilibrator)
2. rxn02277 | 7,8-Diaminononanoate:carbon-dioxide cyclo-ligase | ATP + CO2 + 7-8-Diaminononanoate <=> ADP + Phosphate + 3 H+ + Dethiobiotin | EC 6.3.3.3
3. rxn17731 | biotin synthase | 2 S-Adenosyl-L-methionine + L-Cysteine + Dethiobiotin => L-Alanine + 2 L-Methionine + BIOT + 2 5'-Deoxyadenosine | EC 2.8.1.6
4. rxn17732 | biotin synthase | 2 S-Adenosyl-L-methionine [inside] + L-Cysteine [outside] + Dethiobiotin [inside] + Sulfurated-Sulfur-Acceptors [inside] <=> L-Alanine [outside] + 2 L-Methionine [inside] + BIOT [inside] + 2 5'-Deoxyadenosine [inside] + Unsulfurated-Sulfur-Acceptors [inside] | EC 2.8.1.6
5. rxn46205 | unnamed reaction | 2 S-Adenosyl-L-methionine + Dethiobiotin + 2 Reduced-2Fe-2S-Ferredoxins + Sulfurated-Sulfur-Acceptors <=> 2 L-Methionine + H+ + BIOT + 2 5'-Deoxyadenosine + 2 Oxidized-2Fe-2S-Ferredoxins + Unsulfurated-Sulfur-Acceptors | EC 2.8.1.6

These steps belong to the MetaCyc pathway biotin biosynthesis from 8-amino-7-oxononanoate I.
Classes: Biotin Biosynthesis; Vitamin Biosynthesis; Cofactor, Prosthetic Group, Electron Carrier, and Vitamin Biosynthesis
Contained in: biotin biosynthesis I